A compound

[Properties]
- Formula: C4H6O2
- Exact mass: 86.0368
- Mol weight: 86.09

[Reactions]
- this compound + NAD+ <=> 4-Hydroxy-2-butynal + NADH + H+ (R03963, EC 1.1.1.165)

Name of this compound: 2-Butyne-1,4-diol
KEGG compound C02497
Also called: 1,4-Butynediol

[Cross-references]
- CAS: 110-65-6
- PubChem: 5509
- NIKKAJI: J5.098I
